Pathway figure: Dysregulation of MicroRNA Biogenesis Machinery in Cancer
Paper: Dysregulation of MicroRNA Biogenesis Machinery in Cancer. Akiko Hata, et al. Crit Rev Biochem Mol Biol. ;51(3):121-134. PMC5226641, F1
Automatic matches of the figure's words to Homo sapiens gene names (unchecked): DROSHA, DGCR8, XPO5, RAN
Automatic matches of the figure's words to Mus musculus gene names (unchecked): Drosha, Dgcr8, Xpo5, Ran

Caption: The biogenesis of an miRNA is a stepwise process that includes (i) transcription of a primary transcript (pri-miRNA), (ii) nuclear cropping to produce the pre-miRNA, (iii) export to the cytoplasm, and (iv) cytoplasmic cropping to a ds miRNA precursor. miRNA genes are generally transcribed into long, 5′-capped, and 3′-polyadenylated transcripts (pri-miRNAs) by RNA polymerase II (Pol II) and subjected to a primary processing step by a nuclear enzyme of the RNase III family, Drosha in the microprocessor complex. The primary processing products, hairpin-loop RNAs known as precursor-miRNAs (pre-miRNAs) are recognized by the Exportin-5 (Xpo5)/Ran-GTP transporter and exported to the cytoplasm, where an another enzyme of the RNase III family, Dicer, catalyzes the secondary processing to produce miRNA/miRNA* duplexes. Dicer, TRBP, and Argonaute (Ago) proteins mediate the processing of pre-miRNAs and the assembly of the RNA-induced silencing complex (RISC) in humans. In most cases, one strand of each duplex remains on the Ago protein as the mature miRNA; the other strand (miRNA*) is degraded. Ago associates with Dicer in both the cropping and RISC assembly steps. Every molecule that plays a role in miRNA biogenesis and RISC assembly can be regulated in response to environmental changes or physiological stimuli. Mutations and dysregulation of the expression of miRNA pathway molecules can contribute to human cancer. 5′ cap: 5′-7-Methylguanosine cap; poly(A): polyadenylation; TRBP: transactivation-responsive RNA-binding protein; CDS: coding sequence, UTR: untranslated region;
